ModelSEED biochemistry: reactions without an EC number (Primary Database) (part 2 of 108)

21104 reactions.

(+)-cis-Isopulegone => Pulegone
  (+)-cis-Isopulegone isomerase, rxn04280; dG'0 -14.0 +/- 0.7 kcal/mol (eQuilibrator); KEGG R06418; MetaCyc RXN-5162
NADPH + H+ + dTDP 1-ester with (6R)-5,6-dihydro-4-hydroxy-6-methyl-5-oxo-2H-pyran <=> NADP + dTDP-4-oxo-2,6-dideoxy-D-allose
  R06429, rxn04291; dG'0 -2.2 +/- 0.4 kcal/mol (eQuilibrator); KEGG R06429
S-Adenosyl-L-methionine + dTDP-L-olivose <=> S-Adenosyl-homocysteine + H+ + dTDP-L-oleandrose
  R06432, rxn04294; KEGG R06432
dTDP-4-oxo-2,6-dideoxy-D-allose <=> dTDP-4-oxo-2,6-dideoxy-L-mannose
  R06433, rxn04295; dG'0 0.0 +/- 0.0 kcal/mol (eQuilibrator); KEGG R06433
NADPH + H+ + dTDP-4-oxo-2,6-dideoxy-L-mannose <=> NADP + dTDP-L-olivose
  R06434, rxn04296; dG'0 -2.2 +/- 0.4 kcal/mol (eQuilibrator); KEGG R06434
dTDP-6-deoxy-D-allose => 2 H+ + dTDP-4-oxo-6-deoxy-D-allose
  R06438, rxn04300; dG'0 -11.3 +/- 0.6 kcal/mol (eQuilibrator); KEGG R06438; not balanced as written (CI:-2)
dTDP 1-ester with (6R)-5,6-dihydro-4-hydroxy-6-methyl-5-oxo-2H-pyran <=> dTDP 1-ester with (6S)-5,6-dihydro-4-hydroxy-6-methyl-5-oxo-2H-pyran
  R06440, rxn04302; dG'0 0.0 +/- 0.0 kcal/mol (eQuilibrator); KEGG R06440
dTDP 1-ester with 2,6-dideoxy-L-erythro-hexopyranos-3-ulose => 2 H+ + dTDP 1-ester with (6S)-5,6-dihydro-4-hydroxy-6-methyl-5-oxo-2H-pyran
  R06441, rxn04303; dG'0 -11.3 +/- 0.6 kcal/mol (eQuilibrator); KEGG R06441; not balanced as written (CI:-2)
Maltol => dTDP 1-ester with (6R)-5,6-dihydro-4-hydroxy-6-methyl-5-oxo-2H-pyran
  R06443, rxn04305; KEGG R06443; not balanced as written (MI:C:-10/H:-14/N:-2/O:-11/P:-2|CI:2)
dTDP-4-oxo-2,6-dideoxy-L-mannose => dTDP-4-oxo-L-rhamnose
  R06445, rxn04306; KEGG R06445; not balanced as written (MI:O:-1)
2 H+ + dTDP-4-oxo-2,6-dideoxy-D-glucose <=> dTDP-D-olivose
  R06446, rxn04307; KEGG R06446; not balanced as written (CI:-2)
Acetyl-CoA + 6 Methylmalonyl-CoA <=> 7 CoA + 6 CO2 + 8,8a-Deoxyoleandolide
  R06453, rxn04314; KEGG R06453; not balanced as written (MI:H:16/O:-1|CI:6)
NADPH + O2 + H+ + YC-17 => H2O + NADP + Methymycin
  R06463, rxn04324; KEGG R06463
NADPH + O2 + H+ + Narbomycin => H2O + NADP + Pikromycin
  R06464, rxn04325; KEGG R06464; also called narbomycin,NADPH:oxygen oxidoreductase (pikromycin-forming)
NADPH + H+ + 5-Oxoavermectin ''2a'' aglycone <=> NADP + Avermectin B2a aglycone
  R06472, rxn04333; dG'0 -2.2 +/- 0.4 kcal/mol (eQuilibrator); KEGG R06472
NADPH + H+ + 5-Oxoavermectin ''1a'' aglycone <=> NADP + Avermectin B1a aglycone
  R06473, rxn04334; dG'0 -2.2 +/- 0.4 kcal/mol (eQuilibrator); KEGG R06473
NADPH + H+ + 5-Oxoavermectin ''2b'' aglycone <=> NADP + Avermectin B2b aglycone
  R06474, rxn04335; dG'0 -2.2 +/- 0.4 kcal/mol (eQuilibrator); KEGG R06474
NADPH + H+ + 5-Oxoavermectin ''1b'' aglycone <=> NADP + Avermectin B1b aglycone
  R06475, rxn04336; dG'0 -2.2 +/- 0.4 kcal/mol (eQuilibrator); KEGG R06475
O2 + beta-Amyrin => Soyasapogenol B
  R06501, rxn04362; KEGG R06501
Megalomicin A <=> Megalomicin B
  R06503, rxn04364; KEGG R06503; not balanced as written (MI:C:2/H:2/O:1)
Megalomicin A => Megalomicin C1
  R06504, rxn04365; KEGG R06504; not balanced as written (MI:C:4/H:4/O:2)
Megalomicin A <=> Megalomicin C2
  R06505, rxn04366; KEGG R06505; not balanced as written (MI:C:5/H:6/O:2)
Erythromycin C + dTDP-L-megosamine <=> H+ + dTDP + Megalomicin A
  R06506, rxn04367; dG'0 -2.6 +/- 0.7 kcal/mol (eQuilibrator); KEGG R06506; MetaCyc RXN-13661; also called MegDI
Acetyl-CoA + 2 H+ + 2 Malonyl-CoA <=> 3 CoA + 2 CO2 + Triacetate lactone
  R06510, rxn04368; KEGG R06510; MetaCyc RXN-7404; Rhea 63068, 63069, 63070, 63071
NADPH + O2 + H+ + Dihydroceramide <=> H2O + NADP + Ceramide II
  Dihydroceramide, NADPH: oxygen oxidoreductase (4-hydroxylating), rxn04382; KEGG R06526
Cyanidin 3-O-glucoside <=> Peonidin-3-glucoside
  R06548, rxn04403; KEGG R06548; not balanced as written (MI:C:1/H:2)
Mirtillin <=> Petunidin 3-glucoside
  R06549, rxn04404; KEGG R06549; not balanced as written (MI:C:1/H:2)
Naringenin => 3 H+ + Genistein
  R06553, rxn04408; KEGG R06553; not balanced as written (CI:2)
Liquiritigenin => 3 H+ + Daidzein
  R06554, rxn04409; KEGG R06554; not balanced as written (CI:2)
p-Coumaryl alcohol => Caffeyl alcohol
  R06580, rxn04434; KEGG R06580; not balanced as written (MI:O:1)
Feruloyl-CoA => 5-Hydroxyferuloyl-CoA
  R06584, rxn04438; KEGG R06584; not balanced as written (MI:O:1)
UDP-kanosamine => UDP-3-ketoglucose
  R06586, rxn04439; KEGG R06586; not balanced as written (MI:H:4/N:1/O:-1|CI:1)
Kanosamine => UDP-kanosamine
  R06587, rxn04440; KEGG R06587; not balanced as written (MI:C:-9/H:-10/N:-2/O:-11/P:-2|CI:2)
Kanosamine => Kanosamine 6-phosphate
  R06588, rxn04441; KEGG R06588; MetaCyc RXN-9581; not balanced as written (MI:H:-1/O:3/P:1|CI:-2)
H2O + Phosphoenolpyruvate + Iminoerythrose 4-phosphate <=> Phosphate + AminoDAHP
  phosphoenolpyruvate:imino-D-erythrose-4-phosphate C-(1-carboxyvinyl)transferase (phosphate hydrolysing, 2-carboxy-2-oxoethyl-forming), rxn04444; KEGG R06591; MetaCyc RXN-9584
AminoDAHP => Phosphate + AminoDHQ
  R06592, rxn04445; KEGG R06592; MetaCyc RXN-9585
AminoDHQ => H2O + AminoDHS
  R06593, rxn04446; dG'0 -13.5 +/- 0.7 kcal/mol (eQuilibrator); KEGG R06593; MetaCyc RXN-9586
NAD + UDP-glucose <=> NADH + H+ + UDP-3-ketoglucose
  R06594, rxn04447; dG'0 2.9 +/- 0.6 kcal/mol (eQuilibrator); KEGG R06594; MetaCyc RXN-9578; Rhea 35755, 35756, 35757, 35758
Proansamycin X => 3 H+ + Protorifamycin I
  R06597, rxn04449; KEGG R06597; not balanced as written (CI:2)
Protorifamycin I => Rifamycin W
  R06598, rxn04450; KEGG R06598; not balanced as written (MI:O:1)
Proansamycin X => 3 H+ + 34a-Deoxy-rifamycin W
  R06599, rxn04451; KEGG R06599; not balanced as written (CI:2)
Rifamycin => Rifamycin B
  R06600, rxn04452; KEGG R06600; MetaCyc RXN-9612; not balanced as written (MI:C:2/H:1/O:2|CI:-1)
Chorismate => Pyruvate + SALC
  R06603, rxn04455; KEGG R06603; BiGG SALCS; also called salicylate synthase
H+ + 5-Hydroxy-2-oxo-4-ureido-2,5-dihydro-1H-imidazole-5-carboxylate => CO2 + (R)-Allantoin
  R06605, rxn04457; KEGG R06605
Glycine <=> H+ + alpha-Amino acid
  rxn04467, rxn04467; KEGG R06616; not balanced as written (MI:R:1|CI:1)
Gibberellin A4 <=> 2 H+ + Gibberellin A7
  R06617, rxn04468; KEGG R06617; not balanced as written (CI:2)
Gibberellin A7 <=> Gibberellin
  R06618, rxn04469; KEGG R06618; not balanced as written (MI:O:1)
Gibberellin A4 <=> Gibberellin 1
  R06619, rxn04470; KEGG R06619; not balanced as written (MI:O:1)
H2O + 3,5-Dihydroxyphenylacetyl-CoA => 3 Malonyl-CoA
  R06625, rxn04474; KEGG R06625; not balanced as written (MI:C:-43/H:-59/N:-14/O:-37/P:-6/S:-2|CI:11)
S-Adenosyl-L-methionine + dTDP-3-amino-2,3,6-trideoxy-D-threo-hexopyranos-4-ulose <=> S-Adenosyl-homocysteine + H+ + dTDP-3-amino-2,3,6-trideoxy-C-methyl-D-erythro-hexopyranos-4-ulose
  R06627, rxn04476; KEGG R06627; MetaCyc RXN-15227
dTDP-3-amino-2,3,6-trideoxy-C-methyl-D-erythro-hexopyranos-4-ulose <=> dTDP-L-4-oxovancosamine
  R06628, rxn04477; dG'0 0.0 +/- 0.0 kcal/mol (eQuilibrator); KEGG R06628; MetaCyc RXN-15226; also called evaD
NADPH + H+ + dTDP-L-4-oxovancosamine <=> NADP + dTDP-L-epivancosamine
  R06629, rxn04478; dG'0 -2.0 +/- 0.4 kcal/mol (eQuilibrator); KEGG R06629; MetaCyc RXN-15225; also called dTDP-beta-L-4-epi-vancosamine 4-ketoreductase
dTDP-L-vancosamine => 2 H+ + dTDP-L-4-oxovancosamine
  R06630, rxn04479; dG'0 -11.5 +/- 0.6 kcal/mol (eQuilibrator); KEGG R06630; not balanced as written (CI:-2)
Pyridoxamine phosphate + dTDP 1-ester with (6R)-5,6-dihydro-4-hydroxy-6-methyl-5-oxo-2H-pyran <=> Pyridoxal phosphate + dTDP-3-amino-2,3,6-trideoxy-D-threo-hexopyranos-4-ulose
  R06631, rxn04480; dG'0 5.8 +/- 0.4 kcal/mol (eQuilibrator); KEGG R06631
FMN + (S)-4-Hydroxymandelate <=> FMNH2 + 4-Hydroxybenzoylformate
  R06633, rxn04482; KEGG R06633
Pyridoxamine phosphate + 3,5-Dihydroxyphenylglyoxylate <=> Pyridoxal phosphate + 3,5-Dihydroxy-phenylglycine
  R06634, rxn04483; dG'0 0.9 +/- 0.2 kcal/mol (eQuilibrator); KEGG R06634
H+ + 2-Decarboxytetrangomycin <=> CO2 + Tetrangomycin
  rxn04484, rxn04484; KEGG R06649
Tetrangomycin => H2O + Tetrangulol
  R06650, rxn04485; KEGG R06650
8-O-Methyltetrangulol => Tetrangulol
  R06651, rxn04486; KEGG R06651; not balanced as written (MI:C:1/H:2)
8-O-Methyltetrangulol => 19-Hydroxy-8-O-methyltetrangulol
  R06652, rxn04487; KEGG R06652; not balanced as written (MI:O:1)
Tetrangulol => 19-Hydroxytetrangulol
  R06653, rxn04488; KEGG R06653; not balanced as written (MI:O:1)
19-Hydroxy-8-O-methyltetrangulol => 19-Hydroxytetrangulol
  R06654, rxn04489; KEGG R06654; not balanced as written (MI:C:1/H:2)
19-Hydroxy-8-O-methyltetrangulol => PD116740
  R06655, rxn04490; KEGG R06655; not balanced as written (MI:H:2/O:2)
Tetrangomycin => Rabelomycin
  R06656, rxn04491; KEGG R06656; not balanced as written (MI:O:1)
Tetrangomycin => 104-1
  rxn04492, rxn04492; KEGG R06657; not balanced as written (MI:C:6/H:10/O:4)
Tetrangomycin => Urdamycinone B
  rxn04493, rxn04493; KEGG R06658; not balanced as written (MI:C:6/H:10/O:3)
Urdamycinone B + dTDP-beta-L-rhodinose <=> H+ + dTDP + 100-1
  R06659, rxn04494; dG'0 -4.0 +/- 0.7 kcal/mol (eQuilibrator); KEGG R06659
Urdamycinone B => 104-2
  R06661, rxn04496; KEGG R06661; not balanced as written (MI:H:-1/O:1|CI:-1)
Urdamycinone B => Urdamycinone F
  rxn04498, rxn04498; KEGG R06663; not balanced as written (MI:H:4/O:3)
Urdamycinone F => H2O + Aquayamycin
  R06665, rxn04500; KEGG R06665
Aquayamycin + dTDP-beta-L-rhodinose <=> H+ + dTDP + 100-2
  R06666, rxn04501; KEGG R06666
100-2 + dTDP-beta-L-rhodinose <=> H+ + dTDP + Urdamycin G
  R06667, rxn04502; dG'0 -4.0 +/- 0.7 kcal/mol (eQuilibrator); KEGG R06667
Kinobscurinone => Dehydrorabelomycin
  R06671, rxn04506; KEGG R06671; not balanced as written (MI:C:-1/H:-4|CI:-2)
Kinobscurinone <=> Stealthin C
  R06672, rxn04507; KEGG R06672; not balanced as written (MI:H:6/N:1/O:-1|CI:3)
Stealthin C <=> Prekinamycin
  R06673, rxn04508; KEGG R06673; not balanced as written (MI:H:-3/N:1)
Prekinamycin => Kinamycin D
  R06674, rxn04509; KEGG R06674; not balanced as written (MI:C:4/H:8/O:5)
12-Deoxyaklanonic acid => Aklanonic acid
  R06679, rxn04511; KEGG R06679; not balanced as written (MI:H:-1/O:1|CI:1)
Aklanonic acid methyl ester <=> Aklaviketone
  R06681, rxn04513; KEGG R06681; MetaCyc RXN-14844; Rhea 37879, 37880, 37881, 37882; also called aklaviketone lyase (decyclizing)
Rhodomycin D <=> D 788-1
  R06685, rxn04517; KEGG R06685; not balanced as written (MI:C:-1/H:-3|CI:-1)
H+ + D 788-1 => CO2 + 13-Deoxycarminomycin
  R06686, rxn04518; KEGG R06686
Feudomycin A => 13-Dihydrodaunorubicin
  R06688, rxn04520; KEGG R06688; not balanced as written (MI:O:1)
13-Dihydrodaunorubicin => 2 H+ + Daunomycin
  R06689, rxn04521; dG'0 -7.1 +/- 0.5 kcal/mol (eQuilibrator); KEGG R06689; not balanced as written (CI:2)
Daunomycin => Adriamycin
  R06690, rxn04522; KEGG R06690; not balanced as written (MI:O:1)
13-Deoxycarminomycin => 13-Dihydrocarminomycin
  R06691, rxn04523; KEGG R06691; not balanced as written (MI:O:1)
13-Dihydrocarminomycin => 2 H+ + Carminomycin
  R06692, rxn04524; dG'0 -7.1 +/- 0.5 kcal/mol (eQuilibrator); KEGG R06692; not balanced as written (CI:2)
(13S)-13-Dihydrodaunorubicin => 2 H+ + Daunomycin
  R06694, rxn04526; dG'0 -7.1 +/- 0.5 kcal/mol (eQuilibrator); KEGG R06694; not balanced as written (CI:-2)
2 H+ + (S)-DNPA => 5-Deoxodihydrokalafungin
  R06695, rxn04527; KEGG R06695; not balanced as written (CI:-2)
5-Deoxodihydrokalafungin <=> Dihydrokalafungin
  R06696, rxn04528; KEGG R06696; MetaCyc RXN1A0-6318; not balanced as written (MI:H:-2/O:1)
Dihydrokalafungin => Actinorhodin
  R06697, rxn04529; KEGG R06697; not balanced as written (MI:C:16/H:10/O:8|CI:-2)
H+ + Medermycin => Dihydrokalafungin
  R06698, rxn04530; KEGG R06698; not balanced as written (MI:C:8/H:16/N:1/O:2|CI:3)
Tetracenomycin F2 => H2O + Tetracenomycin F1
  R06699, rxn04531; KEGG R06699
Tetracenomycin F1 <=> Tetracenomycin D3
  R06700, rxn04532; KEGG R06700; not balanced as written (MI:H:-1/O:1|CI:1)
Tetracenomycin D3 <=> Tetracenomycin B3
  R06701, rxn04533; KEGG R06701; not balanced as written (MI:C:1/H:2)
Tetracenomycin B3 <=> Tetracenomycin E
  R06702, rxn04534; KEGG R06702; not balanced as written (MI:C:1/H:2)
Tetracenomycin F1 <=> Tetracenomycin F1 methylester
  R06706, rxn04538; KEGG R06706; not balanced as written (MI:C:1/H:3|CI:1)
Tetracenomycin F1 => Elloramycin A
  rxn04540, rxn04540; KEGG R06708; not balanced as written (MI:C:12/H:24/O:8|CI:2)
Tetracenomycin D3 <=> Tetracenomycin D3 methylester
  R06709, rxn04541; KEGG R06709; not balanced as written (MI:C:1/H:3|CI:1)
Tetracenomycin B3 => 8-Demethyltetracenomycin C
  R06712, rxn04544; KEGG R06712; not balanced as written (MI:C:1/H:5/O:3|CI:1)
Tetracenomycin B3 <=> Tetracenomycin B2
  R06713, rxn04545; KEGG R06713; not balanced as written (MI:C:1/H:3|CI:1)
Tetracenomycin A2 => Tetracenomycin X
  R06714, rxn04546; KEGG R06714; not balanced as written (MI:C:1/H:4/O:3)
Premithramycin B <=> Mithramycin
  rxn04553, rxn04553; KEGG R06721; not balanced as written (MI:C:-1/H:5|CI:1)
2-Decarboxytetrangomycin <=> Fridamycin E
  rxn04554, rxn04554; KEGG R06723; not balanced as written (MI:C:-1/H:2)
Homospermidine => Trachelanthamidine
  R06724, rxn04555; KEGG R06724; not balanced as written (MI:H:-8/N:-2/O:1|CI:-2)
Trachelanthamidine => Retronecine
  R06725, rxn04556; KEGG R06725; not balanced as written (MI:H:-2/O:1)
2 L-Isoleucine + Retronecine <=> Senecionine
  R06726, rxn04557; KEGG R06726; not balanced as written (MI:C:-2/H:-15/N:-2/O:-1|CI:-1)
Cocaine => Benzoate + 1-Methylpyrrolinium
  R06727, rxn04558; KEGG R06727; not balanced as written (MI:C:5/H:7/O:2|CI:1)
Hygrine => 1-Methylpyrrolinium
  R06732, rxn04563; KEGG R06732; not balanced as written (MI:C:3/H:6/O:1)
Hygrine <=> 2 H+ + Tropinone
  R06733, rxn04564; KEGG R06733; not balanced as written (CI:2)
Pseudotropine => Calystegin A3
  R06737, rxn04568; KEGG R06737; MetaCyc RXN-8258; not balanced as written (MI:C:-1/H:-2/O:2)
Nicotine => Nornicotine
  R06738, rxn04569; KEGG R06738; MetaCyc RXN-8248; not balanced as written (MI:C:-1/H:-2)
Lupinate => Piperideine
  rxn04570, rxn04570; KEGG R06739; not balanced as written (MI:C:8/H:8/N:5/O:3|CI:-1)
5-Aminopentanal <=> H2O + Piperideine
  rxn04572, rxn04572; KEGG R06741; Rhea 61628, 61629, 61630, 61631
Slaframine => L-Pipecolate
  R06742, rxn04573; KEGG R06742; not balanced as written (MI:C:4/H:8/N:1|CI:1)
Anatalline => Anabasine
  R06743, rxn04574; KEGG R06743; not balanced as written (MI:C:5/H:3/N:1)
H2O + (E)-Cinnamate <=> Tropate
  rxn04575, rxn04575; KEGG R06744
Cocaine => (E)-Cinnamate
  R06745, rxn04576; KEGG R06745; not balanced as written (MI:C:8/H:15/N:1/O:2|CI:2)
S-Adenosyl-L-methionine + dTDP-rhamnose <=> S-Adenosyl-homocysteine + H+ + dTDP-5-dimethyl-L-lyxose
  R06750, rxn04577; KEGG R06750
3-Dimethylallyl-4-hydroxybenzaldehyde => 3-Dimethylallyl-4-hydroxyphenylpyruvate
  R06762, rxn04581; KEGG R06762; not balanced as written (MI:C:-2/H:-1/O:-2|CI:1)
3-Dimethylallyl-4-hydroxybenzaldehyde => 3-Dimethylallyl-4-hydroxybenzoate
  R06763, rxn04582; KEGG R06763; not balanced as written (MI:H:-1/O:1|CI:-1)
2 S-Adenosyl-L-methionine + Coumermic acid + 2 dTDP-5-dimethyl-L-lyxose <=> 2 S-Adenosyl-homocysteine + 4 H+ + 2 dTDP + Coumermycin D
  R06767, rxn04584; KEGG R06767
ATP + 3-Dimethylallyl-4-hydroxybenzoate + 3-Amino-4,7-dihydroxy-8-methylcoumarin <=> PPi + AMP + Novobiocic acid
  R06769, rxn04585; KEGG R06769
Chlorobiocic acid + dTDP-5-dimethyl-L-lyxose => H+ + dTDP + Novclobiocin 105
  R06773, rxn04589; dG'0 -20.8 +/- 0.7 kcal/mol (eQuilibrator); KEGG R06773; MetaCyc RXN-23164
S-Adenosyl-L-methionine + Novclobiocin 105 <=> S-Adenosyl-homocysteine + H+ + Novclobiocin 104
  R06774, rxn04590; KEGG R06774
H+ + 3-Dimethylallyl-4-hydroxybenzoate + 3-Amino-4,7-dihydroxy-8-chlorocoumarin <=> H2O + Chlorobiocic acid
  rxn04591, rxn04591; KEGG R06776
ATP + 3-Amino-4,7-dihydroxy-8-methylcoumarin + 3-Methylpyrrole-2,4-dicarboxylic acid <=> PPi + AMP + Coumeroic acid
  R06777, rxn04592; KEGG R06777
ATP + 3-Amino-4,7-dihydroxy-8-methylcoumarin + Coumeroic acid <=> PPi + AMP + Coumermic acid
  R06778, rxn04593; KEGG R06778
Phenylpropanoate => Dihydro-3-coumaric acid
  R06780, rxn04595; KEGG R06780; not balanced as written (MI:O:1)
(E)-Cinnamate => 3-Coumaric acid
  R06781, rxn04596; KEGG R06781; not balanced as written (MI:O:1)
PACT => 4-Hydroxyphenylacetate
  R06790, rxn04605; KEGG R06790; not balanced as written (MI:H:-1/O:1|CI:-1)
PACT => 3-Hydroxyphenylacetate
  R06791, rxn04606; KEGG R06791; not balanced as written (MI:H:-1/O:1|CI:-1)
Pelargonidin 3-glucoside => Bisdemalonylsalvianin
  R06798, rxn04613; KEGG R06798; not balanced as written (MI:C:15/H:16/O:8)
Apigenin => Vitexin
  R06822, rxn04637; KEGG R06822; MetaCyc RXN-9704; not balanced as written (MI:C:6/H:9/O:5|CI:-1)
Vitexin => Vitexin 2''-rhamnoside
  R06823, rxn04638; KEGG R06823; MetaCyc RXN-9705; not balanced as written (MI:C:6/H:10/O:4)
Apigenin => Isovitexin
  R06825, rxn04640; KEGG R06825; MetaCyc RXN-9713; not balanced as written (MI:C:6/H:11/O:5|CI:1)
H+ + 2-Aminomalonate semialdehyde => CO2 + Aminoacetaldehyde
  R06830, rxn04645; dG'0 -3.1 +/- 0.8 kcal/mol (Group contribution); KEGG R06830; MetaCyc RXN-16002; Rhea 43624, 43625, 43626, 43627
Ribose 1-phosphate => Ribose 1,5-bisphosphate
  Ribose 1-phosphokinase, rxn04652; dG'0 -212.9 +/- 1.5 kcal/mol (dGPredictor); KEGG R06837; not balanced as written (MI:H:-1/O:3/P:1|CI:-2)
L-2-Aminoadipate => N2-Acetyl-L-aminoadipate
  rxn04656, rxn04656; dG'0 -24.2 +/- 1.8 kcal/mol (dGPredictor); KEGG R06841; not balanced as written (MI:C:2/H:1/O:1|CI:-1)
p-Dichlorobenzene => H+ + Trichlorobenzene A
  R06849, rxn04664; dG'0 -12.8 +/- 1.7 kcal/mol (dGPredictor); KEGG R06849; not balanced as written (MI:Cl:-1|CI:-1)
O2 + 3-Hexaprenyl-4-hydroxybenzoate => 3-Hexaprenyl-4,5-dihydroxybenzoate
  R06865, rxn04679; KEGG R06865; not balanced as written (MI:O:-1)
4-Methyl-2,4-bis-(p-hydroxyphenyl)pent-1-ene => Bisphenol A
  R06880, rxn04689; KEGG R06880; not balanced as written (MI:C:3/H:4)
Bisphenol A => BPAcatechol
  R06881, rxn04690; KEGG R06881; not balanced as written (MI:O:1)
BPAcatechol <=> 2 H+ + BPAquinone
  R06882, rxn04691; KEGG R06882; not balanced as written (CI:2)
O2 + 2,2-Bis(4-hydroxyphenyl)-1-propanol => H2O + H+ + 2,2-Bis(4-hydroxyphenyl)-propanoic acid
  R06887, rxn04696; KEGG R06887
5,6,7,8-Tetrahydro-2-naphthoic acid => 4 H+ + 2-Naphthoic acid
  R06898, rxn04707; KEGG R06898; not balanced as written (CI:-4)
Decahydro-2-naphthoic acid => 6 H+ + 5,6,7,8-Tetrahydro-2-naphthoic acid
  R06899, rxn04708; KEGG R06899; not balanced as written (CI:-6)
5,6,7,8-Tetrahydro-2-naphthoic acid => cis-2-Carboxycyclohexyl-acetic acid
  R06900, rxn04709; KEGG R06900; not balanced as written (MI:C:-2/H:1/O:2|CI:-1)
2-Naphthoic acid => 1-Hydroxy-2-naphthoate
  R06902, rxn04711; KEGG R06902; not balanced as written (MI:O:1)
2-Naphthaldehyde => 4-Formylsalicylic acid
  R06929, rxn04738; KEGG R06929; not balanced as written (MI:C:-3/H:-3/O:3|CI:-1)
cis-1,2-Dihydroxy-1,2-dihydro-7-methylnaphthalene => m-Cresotic acid
  R06938, rxn04747; KEGG R06938; not balanced as written (MI:C:-3/H:-5/O:1|CI:-1)
Neoxanthin <=> 9'-cis-Neoxanthin
  R06949, rxn04758; KEGG R06949
Violaxanthin <=> 9-cis-Violaxanthin
  R06950, rxn04759; dG'0 0.0 +/- 0.0 kcal/mol (eQuilibrator); KEGG R06950
Xanthoxin => Xanthoxic acid
  R06955, rxn04764; KEGG R06955; not balanced as written (MI:H:-1/O:1|CI:-1)
Xanthoxic acid <=> 2 H+ + (-)-ABA
  R06956, rxn04765; KEGG R06956; not balanced as written (CI:2)
Abscisic alcohol => 2 H+ + Abscisic aldehyde
  R06958, rxn04767; dG'0 -6.6 +/- 0.5 kcal/mol (eQuilibrator); KEGG R06958; not balanced as written (CI:-2)
Abscisic alcohol => (-)-ABA
  R06959, rxn04768; KEGG R06959; not balanced as written (MI:H:3/O:-1|CI:1)
alpha-Zeacarotene <=> 2 H+ + delta-Carotene
  R06961, rxn04770; dG'0 2.0 +/- 0.5 kcal/mol (eQuilibrator); KEGG R06961; not balanced as written (CI:2)
H2O + H+ + Melamine => NH3 + Ammeline
  R06968, rxn04777; KEGG R06968; MetaCyc RXN-8015; Rhea 26197, 26198, 26199, 26200
34a-Deoxy-rifamycin W => Rifamycin W
  R06991, rxn04798; KEGG R06991; not balanced as written (MI:O:1)
Rifamycin W => 4 H+ + Rifamycin Z
  R06993, rxn04800; KEGG R06993; not balanced as written (CI:4)
H+ + Rifamycin W-hemiacetal <=> Demethyl-desacetyl-rifamycin S
  R06994, rxn04801; KEGG R06994; MetaCyc RXN-9608; not balanced as written (MI:C:-1/H:-2)
Demethyl-desacetyl-rifamycin S => Rifamycin Z
  R06995, rxn04802; KEGG R06995; not balanced as written (MI:C:-1/H:1|CI:1)
Demethyl-desacetyl-rifamycin SV => H+ + Demethyl-desacetyl-rifamycin S
  R06996, rxn04803; KEGG R06996; MetaCyc RXN-9609; not balanced as written (CI:-2)
Demethyl-desacetyl-rifamycin SV => 27-O-Demethyl-rifamycin SV
  R06997, rxn04804; KEGG R06997; MetaCyc RXN-9610; not balanced as written (MI:C:2/H:2/O:1)
Rifamycin => H+ + Rifamycin S
  R06999, rxn04806; KEGG R06999; not balanced as written (CI:2)
(1R)-Hydroxy-(2R)-N-acetyl-L-cysteinyl-1,2-dihydronaphthalene => (1R)-Hydroxy-(2R)-glutathionyl-1,2-dihydronaphthalene
  R07005, rxn04812; KEGG R07005; not balanced as written (MI:C:-5/H:-8/N:-2/O:-3)
(1R)-N-Acetyl-L-cysteinyl-(2R)-hydroxy-1,2-dihydronaphthalene => (1R)-Glutathionyl-(2R)-hydroxy-1,2-dihydronaphthalene
  R07006, rxn04813; KEGG R07006; not balanced as written (MI:C:-5/H:-8/N:-2/O:-3)
(1R,2R)-3-[(1,2-Dihydro-2-hydroxy-1-naphthalenyl)thio]-2- oxopropanoic acid => (1R)-Glutathionyl-(2R)-hydroxy-1,2-dihydronaphthalene
  R07007, rxn04814; KEGG R07007; not balanced as written (MI:C:-7/H:-13/N:-3/O:-3)
(1S)-Hydroxy-(2S)-N-acetyl-L-cysteinyl-1,2-dihydronaphthalene => (1S)-Hydroxy-(2S)-glutathionyl-1,2-dihydronaphthalene
  R07008, rxn04815; KEGG R07008; not balanced as written (MI:C:-5/H:-8/N:-2/O:-3)
(1R,2S)-Naphthalene epoxide => 1-Naphthol
  R07009, rxn04816; KEGG R07009
(1S,2R)-Naphthalene epoxide => 1-Naphthol
  R07010, rxn04817; KEGG R07010
(1R,2S)-Naphthalene epoxide => 2-Naphthol
  R07011, rxn04818; KEGG R07011
(1S,2R)-Naphthalene epoxide => 2-Naphthol
  R07012, rxn04819; KEGG R07012
NADPH + O2 + H+ + 1,2-Dihydronaphthalene-1,2-diol => H2O + NADP + 1,2-Dihydroxy-3,4-epoxy-1,2,3,4-tetrahydronaphthalene
  1,2-Dihydronaphthalene-1,2-diol, NADPH:oxygen oxidoreductase (RH-hydroxylating or -epoxidizing), rxn04823; KEGG R07016; also called (RH-hydroxylating or -epoxidizing); 1,2-Dihydronaphthalene-1,2-diol, NADPH:oxygen oxidoreductase
2 H+ + 1,2-Naphthoquinone => 1,2-Naphthalenediol
  R07017, rxn04824; KEGG R07017; not balanced as written (CI:2)
1-Naphthol => Naphthalene-1,4-diol
  R07018, rxn04825; KEGG R07018; not balanced as written (MI:O:1)
Naphthalene-1,4-diol <=> 2 H+ + 1,4-Naphthoquinone
  R07019, rxn04826; KEGG R07019; not balanced as written (CI:2)
NADPH + O2 + H+ + 2-Naphthol => H2O + NADP + 1,2-Naphthalenediol
  beta-Naphthol, NADPH:oxygen oxidoreductase (RH-hydroxylating or -epoxidizing), rxn04827; KEGG R07020; also called -epoxidizing); beta-Naphthol, NADPH:oxygen oxidoreductase (RH-hydroxylating or
1-Nitronaphthalene <=> 1-Nitrosonaphthalene
  R07028, rxn04835; KEGG R07028; not balanced as written (MI:O:-1)
2 H+ + 1-Nitrosonaphthalene <=> 1-Naphthylhydroxylamine
  R07029, rxn04836; KEGG R07029; not balanced as written (CI:-2)
1-Naphthylamine => 1-Naphthylhydroxylamine
  R07030, rxn04837; KEGG R07030; not balanced as written (MI:O:-1)
NAD + 13(S)-HODE <=> NADH + H+ + 13-KODE
  13-HODE:NAD+ oxidoreductase, rxn04864; dG'0 6.4 +/- 0.3 kcal/mol (eQuilibrator); KEGG R07058
delta-12-PGJ2 <=> H2O + 15-Deoxy-PGJ2
  R07067, rxn04870; dG'0 0.6 +/- 0.4 kcal/mol (eQuilibrator); KEGG R07067; MetaCyc RXN-23407
4-Bromophenol => Bromobenzene-3,4-oxide
  R07073, rxn04876; KEGG R07073
2-Bromophenol => Bromobenzene-2,3-oxide
  R07074, rxn04877; KEGG R07074
4-Bromophenol-2,3-epoxide <=> 4-Bromocatechol
  R07076, rxn04879; KEGG R07076
4-Bromocatechol <=> 2 H+ + 4-Bromo-1,2-benzoquinone
  R07077, rxn04880; KEGG R07077; not balanced as written (CI:2)
Bromobenzene-3,4-dihydrodiol <=> 2 H+ + 4-Bromocatechol
  R07078, rxn04881; KEGG R07078; not balanced as written (CI:2)
9-Hydroxybenzo[a]pyrene => Benzo[a]pyrene-9,10-oxide
  R07086, rxn04889; KEGG R07086
2,2-Dichloro-1,1-ethanediol => H2O + 2,2-Dichloroacetaldehyde
  R07095, rxn04898; KEGG R07095
Chloral hydrate => H2O + Chloral
  R07101, rxn04904; KEGG R07101
TCE epoxide => Dichloroacetyl chloride
  R07102, rxn04905; KEGG R07102
Dichloroacetyl chloride => Dichloroacetate
  R07103, rxn04906; KEGG R07103; not balanced as written (MI:Cl:-1/O:1|CI:-1)
Thiodiacetic acid => S-(Formylmethyl)glutathione
  R07114, rxn04917; KEGG R07114; not balanced as written (MI:C:-8/H:-14/N:-3/O:-3|CI:-1)
S-(Formylmethyl)glutathione <=> Thiodiacetic acid sulfoxide
  R07115, rxn04918; KEGG R07115; not balanced as written (MI:C:-8/H:-14/N:-3/O:-2|CI:-1)
H2O + Glutathione episulfonium ion <=> H+ + S-(2-Hydroxyethyl)glutathione
  R07117, rxn04920; KEGG R07117
S-(2-Hydroxyethyl)-N-acetyl-L-cysteine => S-(2-Hydroxyethyl)glutathione
  R07118, rxn04921; KEGG R07118; not balanced as written (MI:C:-5/H:-8/N:-2/O:-3)
S-[2-(N7-Guanyl)ethyl]-N-acetyl-L-cysteine => Glutathione episulfonium ion
  R07119, rxn04922; KEGG R07119; not balanced as written (MI:H:-4/N:3/O:-2|CI:-1)
S-(2-Hydroxyethyl)glutathione => 2 H+ + S-(Formylmethyl)glutathione
  R07120, rxn04923; dG'0 -6.6 +/- 0.5 kcal/mol (eQuilibrator); KEGG R07120; not balanced as written (CI:-2)
Dichloroacetate => H+ + Trichloroacetate
  R07123, rxn04926; KEGG R07123; not balanced as written (MI:Cl:-1|CI:-1)
H2O + 2-(S-Glutathionyl)acetyl glutathione => GSH + H+ + 2-S-Glutathionyl acetate
  R07124, rxn04927; dG'0 -8.6 +/- 0.5 kcal/mol (eQuilibrator); KEGG R07124
L-Ascorbate => 3-keto-L-gulonate-6-phosphate
  R07126, rxn04929; KEGG R07126; not balanced as written (MI:H:1/O:4/P:1|CI:-2)
H2O2 + 7-(5-Carboxyl-5-oxopentanyl)aminocephalosporinate => H2O + CO2 + 7-Glutarylaminocephalosporanate
  R07401, rxn05111; KEGG R07401
H+ + 2-Amino-3-oxo-4-phosphonooxybutyrate => CO2 + 3-Amino-2-oxopropyl phosphate
  R07406, rxn05116; dG'0 -3.1 +/- 1.0 kcal/mol (Group contribution); KEGG R07406; MetaCyc RXN-8447; BiGG SPONT1; Rhea 25139, 25140, 25141, 25142; also called 3-amino-2-oxopropyl phophate synthatse, Spontaneous Reaction
hemeO <=> hemeA
  R07412, rxn05121; KEGG R07412; not balanced as written (MI:H:-2/O:1)
Phosphocreatine => Phosphate + Creatinine
  R07420, rxn05129; KEGG R07420; MetaCyc RXN-22061
DIBOA => TRIBOA
  rxn05133, rxn05133; KEGG R07424; not balanced as written (MI:O:1)
TRIBOA => DIMBOA
  rxn05134, rxn05134; KEGG R07425; not balanced as written (MI:C:1/H:2)
L-Glutamine + Glyceraldehyde3-phosphate + D-Ribulose5-phosphate => 3 H2O + Phosphate + Pyridoxal phosphate + L-Glutamate + H+
  Pyridoxal 5-phosphate synthase, rxn05144; KEGG R07456; also called D-ribulose 5-phosphate,D-glyceraldehyde 3-phosphate pyridoxal 5'-phosphate-lyase
CoA + H+ + hexadecanoyl-acp <=> Palmitoyl-CoA + ACP
  [Acyl-carrier-protein] acetyltransferase, rxn05458; KEGG R10700; BiGG FAS1_7_c; also called hexadecanoyl-ACP:[acyl-carrier-protein] transferase; palmitoyl-[acp]:CoA S-palmitoyltransferase; not balanced as written (CI:-1)
NADH + H+ + (2E)-Hexadecenoyl-CoA => NAD + Palmitoyl-CoA
  acyl-CoA dehydrogenase (hexadecanoyl-CoA), rxn05732; dG'0 -16.2 +/- 0.6 kcal/mol (eQuilibrator); BiGG ACOAD7; Rhea 46072, 46073, 46074, 46075
Protein <=> L-Alanyl-tRNA
  R00165, rxn05783; KEGG R00165; not balanced as written (MI:C:14/H:23/N:-1/O:14/P:2/R:1|CI:-1)
Protein <=> L-Leucyl-tRNA
  R00166, rxn05784; KEGG R00166; not balanced as written (MI:C:22/H:33/N:4/O:14/P:2|CI:-1)
Protein <=> L-Valyl-tRNA(Val)
  R00168, rxn05786; KEGG R00168; not balanced as written (MI:C:21/H:31/N:4/O:14/P:2|CI:-1)
Protein <=> L-Glutamyl-tRNA-Glu
  R00169, rxn05787; KEGG R00169; not balanced as written (MI:C:21/H:28/N:4/O:16/P:2|CI:-2)
Protein <=> L-Isoleucyl-tRNA(Ile)
  R00170, rxn05788; KEGG R00170; not balanced as written (MI:C:22/H:33/N:4/O:14/P:2|CI:-1)
Protein <=> Selenomethionyl-tRNA(Met)
  R00172, rxn05790; KEGG R00172; not balanced as written (MI:C:21/H:31/N:4/O:14/P:2/Se:1|CI:-1)
L-Glutamate <=> Poly-gamma-D-glutamate
  R00263, rxn05793; KEGG R00263; not balanced as written (MI:H:-1/O:-1/R:2|CI:1)
Heme <=> Cytochrome a
  R00312, rxn05809; KEGG R00312; not balanced as written (CPDFORMERROR)
Heme <=> Catalase
  R00313, rxn05810; KEGG R00313; not balanced as written (CPDFORMERROR)
Heme <=> Peroxidase
  R00314, rxn05811; KEGG R00314; not balanced as written (CPDFORMERROR)
UDP-N-acetylglucosamine <=> Glycolipid
  R00422, rxn05838; KEGG R00422; not balanced as written (CPDFORMERROR)
UDP-N-acetylglucosamine <=> Mucopolysaccharide
  R00423, rxn05839; KEGG R00423; not balanced as written (CPDFORMERROR)
L-Lysine => L-Pipecolate
  R00459, rxn05850; KEGG R00459; not balanced as written (MI:H:-4/N:-1|CI:-1)
CMP-N-acetylneuraminate <=> Colominate
  R01119, rxn05931; KEGG R01119; not balanced as written (MI:C:2/H:3/N:-2/P:-1/R:2)
CMP-N-acetylneuraminate <=> Glycolipid
  R01120, rxn05932; KEGG R01120; not balanced as written (CPDFORMERROR)
Palmitoyl-CoA + A <=> (2E)-Hexadecenoyl-CoA + AH2
  R01282, rxn05956; KEGG R01282; not balanced as written (MI:H:-2/N:-1/R:-1)
L-Glutamate + 2-Oxo acid <=> 2-Oxoglutarate + alpha-Amino acid
  L-glutamate:2-oxo acid aminotransferase, rxn05977; KEGG R01339
Carbamoylphosphate <=> Cyclic amidines
  R01400, rxn05993; KEGG R01400; not balanced as written (CPDFORMERROR)
UDP-N-acetyl-D-galactosamine <=> Glycolipid
  R01537, rxn06016; KEGG R01537; not balanced as written (CPDFORMERROR)
D-Glutamate + Peptide <=> D-Glutamyl-peptide
  R01578, rxn06019; KEGG R01578; not balanced as written (MI:C:-4/H:-5/N:-1/O:-4/R:-1|CI:1)
H2S2O3 + O-Acetyl-L-homoserine + trdrd <=> Acetate + H+ + Sulfite + Homocysteine + trdox
  O-acetyl-L-homoserine acetate-lyase (L-homocysteine forming), rxn06078; KEGG R02026
D-Ornithine <=> Bacitracin
  Bacitracin synthetase 2, rxn06169; KEGG R02460; not balanced as written (MI:C:58/H:84/N:12/O:12/S:1|CI:-2)
2-Dimethylaminoethylphosphonate + Activated methyl group <=> 2-Trimethylaminoethylphosphonate
  R02592, rxn06185; KEGG R02592; not balanced as written (CPDFORMERROR)
Isobutyryl-CoA <=> Branched chain fatty acid
  R02663, rxn06211; KEGG R02663; not balanced as written (CPDFORMERROR)
Supraene <=> Hopanoid
  R02876, rxn06267; KEGG R02876; not balanced as written (CPDFORMERROR)
Rhodopsin <=> 11-cis-Retinal
  R02904, rxn06275; KEGG R02904; not balanced as written (MI:O:1/R:-1)
D-Glutamine <=> H+ + D-Glutamyl-peptide
  R02959, rxn06283; KEGG R02959; not balanced as written (MI:R:1|CI:1)
UDP => UDP-L-arabinose
  R03078, rxn06307; KEGG R03078; not balanced as written (MI:C:-5/H:-9/O:-4|CI:-1)
2-Methylbutyryl-CoA <=> Branched chain fatty acid
  R03175, rxn06336; KEGG R03175; not balanced as written (CPDFORMERROR)
UroporphyrinogenIII + A <=> 6 H+ + Uroporphyrin III + AH2
  R03195, rxn06339; KEGG R03195; not balanced as written (MI:N:-1/R:-1|CI:6)
Squalene 2,3-oxide <=> Triterpenoid
  R03201, rxn06340; KEGG R03201; not balanced as written (CPDFORMERROR)
L-Galactono-1,4-lactone + A <=> D-Galacturonolactone + AH2
  R03257, rxn06350; KEGG R03257; not balanced as written (MI:H:-2/N:-1/R:-1)
O2 + Hemoglobin <=> Oxyhemoglobin
  R03682, rxn06454; KEGG R03682; not balanced as written (CPDFORMERROR)
Hemoglobin <=> Heme + Globin
  R03684, rxn06456; KEGG R03684; not balanced as written (CPDFORMERROR)
11beta,21-Dihydroxy-3,20-oxo-5beta-pregnan-18-al + A <=> Aldosterone + AH2
  11beta,21-Dihydroxy-3,20-oxo-5beta-pregnan-18-al:(acceptor) delta4-oxidoreductase, rxn06463; KEGG R03714; also called 11beta,21-Dihydroxy-3,20-oxo-5beta-pregnan-18-al:(acceptor); not balanced as written (MI:H:-2/N:-1/R:-1)
Desmosterol + A <=> 7-Dehydrodesmosterol + AH2
  R03724, rxn06464; KEGG R03724; not balanced as written (MI:H:-2/N:-1/R:-1)
S-Adenosyl-homocysteine + H+ + 24-Methylenecholesterol => S-Adenosyl-L-methionine + Desmosterol
  R03725, rxn06465; KEGG R03725; MetaCyc RXN-21840
Cycloartenol <=> Zymosterol
  R03765, rxn06477; KEGG R03765; not balanced as written (MI:C:-3/H:-6)
Isovaleryl-CoA <=> Branched chain fatty acid
  R04098, rxn06587; KEGG R04098; not balanced as written (CPDFORMERROR)
Transferrin[Fe(II)]2 <=> Fe + Apotransferrin
  R04124, rxn06599; KEGG R04124; not balanced as written (CPDFORMERROR)
Transferrin[Fe(III)]2 <=> Fe + Apoferritin
  R04155, rxn06605; KEGG R04155; not balanced as written (CPDFORMERROR)
Strictosidine <=> Indole alkaloid
  rxn06622, rxn06622; KEGG R04226; not balanced as written (CPDFORMERROR)
CMP-NeuNGc <=> Glycolipid
  R04289, rxn06639; KEGG R04289; not balanced as written (CPDFORMERROR)
Glucosaminate <=> Aminosugars
  R04299, rxn06642; KEGG R04299; not balanced as written (CPDFORMERROR)
2-Chloro-5-oxo-2,5-dihydrofuran-2-acetate <=> H+ + Cl- + 4-Carboxymethylenebut-2-en-4-olide
  R04500, rxn06711; KEGG R04500; MetaCyc RXN-9893
Dihydroneopterin + A <=> Neopterin + AH2
  R04622, rxn06746; KEGG R04622; not balanced as written (MI:H:-2/N:-1/R:-1)
UDP-galactose + Lc4Cer <=> UDP + Ceramidepentasaccharide
  R04644, rxn06754; KEGG R04644; not balanced as written (CPDFORMERROR)
UDP-N-acetyl-D-galactosamine + Lc4Cer <=> UDP + Ceramidepentasaccharide
  R04645, rxn06755; KEGG R04645; not balanced as written (CPDFORMERROR)
GDP-L-fucose + Lc4Cer <=> GDP + H+ + Fuc-alpha1->2Gal-beta1->3GlcNAc-beta1->3Gal-beta1->4Glc-beta1-1'Cer
  R04646, rxn06756; KEGG R04646
7-Dehydrodesmosterol + AH2 <=> 5alpha-Cholesta-7,24-dien-3beta-ol + A
  R04667, rxn06762; KEGG R04667; not balanced as written (MI:H:2/N:1/R:1)
Phosphatidylglycerol + Aminoacyl-tRNA <=> tRNA + Aminoacyl-phosphatidylglycerol
  R04684, rxn06763; KEGG R04684
6-Hydroxyprotopine <=> Dihydrosanguinarine
  RXN-8181.c, rxn06767; MetaCyc RXN-8181; not balanced as written (MI:H:-4/O:-2)
7alpha-Hydroxytestosterone + A <=> 7alpha-Hydroxyandrostenedione + AH2
  R04760, rxn06779; KEGG R04760; not balanced as written (MI:H:-2/N:-1/R:-1)